abietadiene-diol (cpd25384) in ModelSEED biochemistry

formula C20H32O2, charge 0, mass 304.0; SMILES CC(C)C1=CC2=CCC3[C@](C)(C(O)O)CCC[C@]3(C)[C@H]2CC1; InChIKey CPTVDNMRGYWJCH-RMGPQRKISA-N

Synonyms: abieta-7,13-dien-18,18-diol

MetaCyc CPD-8692

Formed in:
- NADPH + O2 + H+ + Abietol => H2O + NADP + abietadiene-diol (rxn24967)
- NADPH + 7 H+ + Crocetin dialdehyde => NADP + abietadiene-diol (rxn36212, EC 1.1.1.71)
- NADH + 7 H+ + Crocetin dialdehyde => NAD + abietadiene-diol (rxn36213, EC 1.1.1.71)
- O2 + Abietol + Reduced flavin <=> H2O + H+ + Flavin + abietadiene-diol (rxn40787)
Consumed in:
- abietadiene-diol <=> H2O + Abietal (rxn24968)